Organism: Homo sapiens
Source: CollecTRI
Content: signed transcription factor to target gene interactions collected from curated and text-mined resources

Activated targets (4):
- HOXA9 (homeobox A9): ExTRI, SIGNOR; PMID 23716660, 27708339
- PTEN (phosphatase and tensin homolog): SIGNOR; PMID 27121319
- SLIT2 (slit guidance ligand 2): SIGNOR; PMID 27708339
- ZNF382 (zinc finger protein 382): SIGNOR; PMID 27708339

Targets with no sign in the literature, counted as activated by default (11):
- HOXA7 (homeobox A7): ExTRI; PMID 23716660
- APOBEC3C (apolipoprotein B mRNA editing enzyme catalytic subunit 3C): ExTRI; PMID 22948384
- IL1B (interleukin 1 beta): ExTRI; PMID 23328087
- KEAP1 (kelch like ECH associated protein 1): ExTRI; PMID 24525405
- PRM1 (protamine 1): ExTRI; PMID 1537824
- OGT (O-linked N-acetylglucosamine (GlcNAc) transferase): ExTRI; PMID 23729667
- APOBEC3A (apolipoprotein B mRNA editing enzyme catalytic subunit 3A): ExTRI; PMID 22948384
- TET3 (tet methylcytosine dioxygenase 3): ExTRI; PMID 23254757
- KDM1A (lysine demethylase 1A): ExTRI; PMID 23379582
- FOXP3 (forkhead box P3): IntAct; PMID 23979593
- TET2 (tet methylcytosine dioxygenase 2): ExTRI; PMID 23254757

Transcription factor: TET1 (tet methylcytosine dioxygenase 1)
